Caption: Mechanism of oxidative stress–mediated cellular injury and the potential protective role of dihydrosanguinarine. Oxidative stress is initiated by excessive accumulation of reactive oxygen species (ROS) together with impaired antioxidant defense systems, characterized by decreased activities of antioxidant enzymes (SOD, GPx, and CAT), reduced glutathione (GSH) levels, and suppression of Nrf2 signaling. Elevated oxidative stress subsequently induces lipid peroxidation, protein oxidation, DNA damage, and mitochondrial dysfunction, leading to increased MDA production, protein carbonylation, 8−OHdG formation, mitochondrial membrane potential collapse, and further ROS generation. These pathological events activate multiple downstream signaling pathways, including NF-κB, MAPK, and PI3K/AKT pathways, thereby promoting inflammatory responses, apoptosis, necrosis, and cellular senescence. Ultimately, persistent oxidative injury contributes to the development of cardiovascular diseases, diabetes, neurodegenerative disorders, cancer, and chronic inflammation. Dihydrosanguinarine may exert protective effects by suppressing ROS accumulation and attenuating oxidative stress–related signaling cascades. Created with BioGDP.com (https://biogdp.com) (accessed on 24 May 2026)
Paper: Dihydrosanguinarine: A Review of Its Pharmacology, Structure–Activity Relationship, Toxicity, Pharmacokinetics, and Clinical Prospects. Xiaoqi Yin, et al. Int J Mol Sci. 2026 Jun;27(11). PMC13257051, F3
Pathway figure: Oxidative stress–mediated cellular injury and the potential protective role of dihydrosanguinarine
